EC 1.14.99.37: taxadiene 5alpha-hydroxylase (BRENDA)
Synonyms: CYP725A4, oxygenase, taxadiene 5-mono-, taxa-4(5),11(12)-diene 5-hydroxylase, taxa-4(5),11(12)-diene 5alpha-hydroxylase, taxadiene 5-hydroxylase, taxadiene 5-monooxygenase